# Dasiglucagon
KEGG drug group DG03173

Members
  D11359  Dasiglucagon (USAN)
  D12314  Dasiglucagon hydrochloride  <US>

Comment
  ATC code: H04AA02
